Biosynthesis of glycerophospholipids and sphingolipids in mammalian cells
Lipid transfer proteins rectify inter-organelle flux and accurately deliver lipids at membrane contact sites. Kentaro Hanada. J Lipid Res. 2018 Aug;59(8):1341-1366. PMC6071762, Fig. 1

Biosynthesis of glycerophospholipids and sphingolipids in mammalian cells. A: The structures of major lipid types in mammalian cells are shown. For simplicity, the diradyl moieties of glycerolipids and sphingolipids are depicted as sn-1-palmitoyl-2-oleoyl (C16:0/C18:1) and N-palmitoyl d18:1-sphingosine (C16-ceramide), respectively, as their typical structures, although variations in diradyl structures occur in cells. B: The biosynthetic pathway of major glycerophospholipids and sphingolipids in typical mammalian cells is shown. Arrow colors represent the organelles in which the reactions predominantly occur: red, ER; orange, nuclear envelope; blue, Golgi apparatus; green, mitochondria; brown, PM; gray, cytosol. Conversion of DAG to PC may also occur in the Golgi apparatus (see text and ). The methylation of PE to produce PC is specific to hepatocytes. Whereas de novo synthesis of PI4P occurs in the Golgi apparatus and PM by different PI-4 kinase isoforms, PI4P of the PM is often converted to PI(4,5)P2 by a PM-localizing PI4P-5 kinase. Gro3P, glycerol-3-phosphate; Pi, inorganic phosphate; PPi, pyrophosphate; P-Cho, phosphocholine; P-Etn, phosphoethanolamine; PGP, PG-1-phosphate; MMPE, N-monomethyl PE; DMPE, N-dimethyl PE; SAM, S-adenosyl- l-methionine; SAH, S-adenosyl- l-homocysteine.

Possible Homo sapiens genes, matched automatically to the figure's text: PC, ACY1, PGP
